Candidate Homo sapiens genes, from OCR of the figure and alias matching: MMP9, STAT3, CCR5, CCL5, CCR8, EGFR, AREG, CCL1, CCL20, CCR6

Caption: The protective mechanisms of regulatory T cells (Tregs) in ischemic stroke. Tregs play a neuroprotective role in the early stage of ischemic stroke by acting on white blood cells in peripheral blood: (1)Tregs inhibit the production of neutrophil‐derived metalloproteinase‐9 (MMP‐9) by expressing programmed death ligand‐1 (PD‐L1), thus protecting the integrity of the blood‐brain barrier (BBB). (2)Tregs can directly activate C‐C Chemokine Receptor Type 5 (CCR5) and combines with chemokine (C‐C motif) ligand 5 (CCL5) on endothelial cells to prevent other immune cells from staying in the ischemic area, thus protecting the BBB. (3)Tregs inhibit the activation of effector T cells by producing anti‐inflammatory factor such as interleukin (IL)‐10 and transforming growth factor‐β(TGF‐β). About 5–7 days after stroke, Tregs was driven to infiltrate into the brain by the chemokine (C‐C motif) ligand 1 (CCL1) and chemokine (C‐C motif) ligand 20 (CCL20) and play a brain‐protective role in the following ways: (1)Brain Tregs prevent microglia/macrophage polarization toward the M1 type and modulate microglia/macrophage polarization toward the M2 phenotype, thus reducing inflammation reaction. (2)Brain Tregs can also inhibit the activation of neurotoxic astrocyte through the amphiregulin (AREG)/epidermal growth factor receptor (EGFR) pathway to promote neurological recovery. (3)Brain Tregs alleviate neural injury and promote neurogenesis through IL‐10.
Paper: Regulatory T cells in ischemic stroke. Huan Wang, et al. CNS Neurosci Ther. 2021 Jun;27(6):643-651. PMC8111493, F1
Pathway figure: Regulatory T cells in ischemic stroke
